Reaction: acetyl-CoA (MNXM1104266) + a 1-O-alkyl-sn-glycero-3-phosphocholine (MNXM727572) = a 1-O-alkyl-2-acetyl-sn-glycero-3-phosphocholine (MNXM1105111) + CoA (MNXM727276)
Not balanced or not checked.
Compounds:
- acetyl-CoA (MNXM1104266; chebi:57288), C23H34N7O17P3S, charge -4, SMILES CC(=O)SCCNC(=O)CCNC(=O)[C@H](O)C(C)(C)COP(=O)([O-])OP(=O)([O-])OC[C@H]1O[C@@H](N2C=NC3=C2N=CN=C3N)[C@H](O)[C@@H]1OP(=O)([O-])[O-]
- a 1-O-alkyl-sn-glycero-3-phosphocholine (MNXM727572; chebi:30909), C8H19NO6P*, charge 0, SMILES [*]OC[C@@H](O)COP(=O)([O-])OCC[N+](C)(C)C
- a 1-O-alkyl-2-acetyl-sn-glycero-3-phosphocholine (MNXM1105111; chebi:36707), C10H21NO7P*, charge 0, SMILES [*]OC[C@H](COP(=O)([O-])OCC[N+](C)(C)C)OC(C)=O
- CoA (MNXM727276; chebi:57287), C21H32N7O16P3S, charge -4, SMILES CC(C)(COP(=O)([O-])OP(=O)([O-])OC[C@H]1O[C@@H](N2C=NC3=C2N=CN=C3N)[C@H](O)[C@@H]1OP(=O)([O-])[O-])[C@@H](O)C(=O)NCCC(=O)NCCS

The same reaction in each source database:
- Rhea: a 1-O-alkyl-sn-glycero-3-phosphocholine + acetyl-CoA = a 1-O-alkyl-2-acetyl-sn-glycero-3-phosphocholine + CoA

Names: 1-alkylglycerophosphocholine O-acetyltransferase
EC numbers: 2.3.1.67 (1-alkylglycerophosphocholine O-acetyltransferase)
Source identifiers: Rhea 18461
MetaNetX MNXR192603
